Pathway figure: Signaling and cross talk of the parathyroid hormone and Wnt signaling pathways in the late osteoblast (osteocyte)
Paper: Bone anabolics in osteoporosis: Actuality and perspectives. Andrea Montagnani. World J Orthop. 2014 Jul 18;5(3):247-254. PMC4095017, F2
Automatic matches of the figure's words to Homo sapiens gene names (unchecked): PTH, DKK1, LRP5, LRP6, WNT3A, F2, AXIN2

Caption: Signaling and cross talk of the parathyroid hormone and Wnt signaling pathways in the late osteoblast (osteocyte). Parathyroid hormone (PTH) binds to its seven-transmembrane-spanning receptor and activates phosphatidyl inositol-specific phospholipase C (PLC), cAMP-dependent protein kinase A (PKA), and the protein kinase C (PKC) downstream signaling cascades, all contributing to the bone anabolic effect of PTH. In the late osteoblast activation of the canonical Wnt signaling pathway occurs upon simultaneous binding of the secreted glycoprotein Wnt3a to the seven-helix-receptor frizzled (Fz) family and the coreceptors Lrp 5/6. Binding of Wnt3a to Lrp5/6 changes the conformation of the cytoplasmic receptor domain, causing the recruitment of Axin2. β-Catenin accumulates in the cytosol and translocates into the nucleus, thereby stimulating the expression of the Lrp5/6 antagonists dickkopf-1 and sclerostin, and the RANKL inhibitor osteoprotegerin.
